MNXR176933: RXN-7002.c

Reaction: (R)-dihydrolipoate (MNXM1370825) + H(+) (MNXM1) + ribose-1-arsenate (MNXM727860) = (R)-lipoate (MNXM1371179) + aldehydo-D-ribose (MNXM732918) + arsenite (MNXM739272)
Mass and charge balanced.

The same reaction in each source database:
- ModelSEED rxn24223 (RXN-7002.c): H+ + Dihydrolipoate + ribose-1-arsenate = Arsenite + (R)-Lipoic acid + RIBOSE
- ModelSEED rxn37785 (RXN-7002.d): H+ + Dihydrolipoate + ribose-1-arsenate = Arsenite + (R)-Lipoic acid + RIBOSE
- ModelSEED rxn37787 (RXN-7002.x): H+ + Dihydrolipoate + ribose-1-arsenate = Arsenite + (R)-Lipoic acid + RIBOSE
